NRIF signals cell death from the nucleus
Signed pathway graph from Reactome. Organism: Homo sapiens.
Genes (4): MAPK8, NGF, SQSTM1, TRAF6

- ATP activates or gives rise to (+) ADP; MAPK8
- NRIF is released or formed from gamma-secretase complex, NGF ligand:p75NTR:NRIF:TRAF6
- TRAF6 homotrimer is a complex of NGF ligand:p75NTR:NRIF:TRAF6
- Ubiquitinated NRIF is a complex of TRAF6 homotrimer, NRIF, K63 linked polyubiquitin chain
- Ubiquitinated NRIF:Sequestosome is a complex of Ubiquitinated NRIF, SQSTM1
- Ubiquitinated NRIF:Sequestosome activates or gives rise to (+) Ubiquitinated NRIF:Sequestosome
- NGF ligand:p75NTR:NRIF:TRAF6 is a complex of NGF ligand:p75NTR:NRIF, TRAF6 homotrimer
- NGF ligand:p75NTR:NRIF:TRAF6 activates or gives rise to (+) MAPK8
- MAPK8 activates or gives rise to (+) ADP
- NGF ligand:p75NTR is a complex of NGF ligand:p75NTR:NRIF:TRAF6
- NGF ligand:p75NTR:NRIF is a complex of NGF ligand:p75NTR, NRIF